Dichlorodiphenyl Dichloroethylene
Oncorhynchus mykiss, Comparative Toxicogenomics Database, MeSH D003633

Dichlorodiphenyl Dichloroethylene binds to protein:
- ESR1 (PMID 11162928)
